A pathway in Rattus norvegicus.

Interactions:
- (Fcgr2a (LOC134481532), Il1b, Il4, Tgfb1, Tlr4) -> Activated Microglia/ Macrophages
- Tnf -> Activated Microglia/ Macrophages
- melittin -> Pla2g5
- Anxa1 -| Pla2g5
- Motor Neuron is linked to Motor Neuron
- Neuronal Injury Response -> Neuronal Injury Response (dashed line)
- (Mag, Rtn4, Omg) -> (Rtn4r, Lilrb3 (Lilrb2))
- (Rtn4r, Lilrb3 (Lilrb2)) -> (Rhoa, Rhoc, Rhob, Rock2)
- (Rhoa, Rhoc, Rhob, Rock2) -> Tp53 (dashed line)
- Tp53 -> Neuron & Oligodendrocyte Apoptosis/Necrosis
- Pla2g6 -> Arachidonic acid
- Arachidonic acid -> PGH2
- PGH2 -> Demyelination (dashed line)
- Sema6a -> Plxna2
- Mmp9 -> TOXIC FERROUS IRON
- TOXIC FERROUS IRON -> Axonal Retraction
- Nos2 [nucleus] -> Tnf
- Nos2 [nucleus] -> NO
- Cxcl10 -> T-Cells
- Cytotoxic -> Glial Scar
- Microglia -> Nos2 (inhibited by FK506)
- FK506 -> Fkbp1a
- Fkbp1a -> Gap43 (dashed line)
- Efnb2 -> Epha4
- FK506 -| Ppp3ca
- Ppp3ca -> Il2
- Il2 -> nucleus
- Sox9 -> Gfap
- Sox9 -> (Chst11, Col4a1, Xylt1, Col2a1)
- Sox9 -> Chondroitin Sulfate Proteoglycans
- Recruitment -> TT
- IgG, IgM -> Antibody Release (dashed line)
- Antibody Release -> C1Q and Fc receptive cells (dashed line)
- Legend is linked to TT:Therapeutic Target (increase)
- C3 Toxin -| (Rhoa, Rhoc, Rhob, Rock2)
- B Cell Stimulating -> nucleus
- Mir23b -| Nox4 (PMID 23152062)
- ROS -> Neuron & Oligodendrocyte Apoptosis/Necrosis
- FK506 -| Proliferation
- Microglia -> Astrocyte Gliosis (inhibited by Olomoucine)
- Astrocyte Gliosis -> Glial Scar
- Mapk1 -| Tacr1
- Mapk1 -| Prkca
- Olomoucine -| Cdk1
- Pdyn -> Grin1
- Grin1 -> Casp3 (dashed line)
- Bdnf -> Ngfr
- Ngfr -> Neuron & Oligodendrocyte Apoptosis/Necrosis
- Oligodendrocyte is linked to Oligodendrocyte
- Myelin Injury Response is linked to Myelin Injury Response

Also drawn, without a connecting line: TT; TT; TT (Ltb4r, Mmp9, Il1r1); Neutrophil Chemoattractants (LTB4, C5, Cxcl1, IL8, Il1a); TT; TT; TT (Ptprz1, Cspg4, Ncan, Vcan, Acan, Bcan); TT; ECM Breakdown (Mmp9); (Mbp, Rtn4); Immediate Response Genes (Zfp36, Ptpra, Nr4a1, Btg2, FBR, Fos, Egr1); Aqp4; Klk8; Tp53; Tlr4; Ifng; Gdnf [nucleus]; Ccr2 [nucleus]; PTGS2; Mmp9; Cd47; Vim; Tnfsf13b; Ltb; Tnfsf13; Gja1; E2f5; Myc; Mmp12; Slit1; Ntn1; Gadd45a; Rb1; Fos; Slit2; Rgma; Prb1 (Prpmp5); E2f1 (Necab3); Ccnd1; Slit3; Cdk2; Mapk3; Cdk4; Ccng1; Icam1; Selp

Genes and proteins (102): Ngfr, Tnfsf13, Ltb4r, Tnfsf13b, Ptprz1, Pdyn, Ltb, Plxna2, Cspg4, Cd47, Zfp36, LOC134481532, Prpmp5, Ptpra, Il1b, Nos2, Tnf, Nr4a1, Il4, Btg2, Cdk2, Nos1, Il2, Il6, Tlr4, Fos, Tgfb1, Egr1, Mmp12, Ifng, Mbp, Rtn4, C5, Cxcl1, Aqp4, Arg1, Epha4, Efnb2, Cxcl10, Ccng1, Mmp9, Ncan, Slit1, Slit2, Slit3, Ntn1, Rgma, Ccr2, Il1r1, Il1a, Cxcl2, Ccl2, Pla2g6, Pla2g5, Pla2g2a, Anxa1, Icam1, Selp, Klk8, Gfap, Cdk4, Tacr1, E2f5, Rb1, Prkca, Necab3, Mapk1, Ccnd1, Myc, Gadd45a, Mapk3, Casp3, Tp53, Chst11, Vcan, Col4a1, Xylt1, Col2a1, Acan, Bcan, Sox9, Grin1, Vim, Ppp3ca, Gap43, Fkbp1a, Mag, Rhoa, Rhoc, Rhob, Rock2, Omg, Rtn4r, Lilrb2, PTGS2, Nox4, Mir23b, Cdk1, Gdnf, Sema6a, Gja1, Bdnf

Metabolites: LTB4, NO, melittin, FK506, Arachidonic acid, PGH2, Olomoucine

This is the pathway: Spinal cord injury
Rattus norvegicus pathway, WikiPathways WP2433
Classified as: spinal cord disease; astrocyte of the spinal cord; disease pathway; post-traumatic stress disorder

This pathway provides an overview of cell types, therapeutic targets, drugs, new proposed targets and pathways implicated in spinal cord injury. Spinal cord injury is a complex multi-step process that involves the regulation of gene expression and signaling in motor neurons, oligodentrocytes, microglia, and astrocytes that trigger immediate immune responses lasting several weeks. Within 24 hours, chemoattractants  and cytokines released from the site of injury activate neutrophils which further recruit B and T cells or recruit monocytes that ultimately result in infiltration and activation by microglia and macrophages. These immune responses result in inflammation, excitotoxicity, cell death, formation of glial scar, and suppression of axonal regeneration. An increase in the expression of cell cycle genes further results in proliferation of astrocytes and microglia that leads to apoptosis and necrosis of oligodentrocytes and neurons.

Diagram labels: Time; Swelling/Edema; Plasticity; Antigens Released; Recruitment; Axonal Growth Inhibition; Red Blood Cells; Oligodendrocyte Injury Response; Myelin; (Transient) Repair; Label; Focal Adensions; Axonal Regeneration; ECM Breakdown; T Cell Stimulating; Neurtrophils; Glial Scar Fromation; B-Cells; Intermediate Fillament; TT:Therapeutic Target (decrease); ATP-Release; G1-S Cell Cycle Re-entry (TT); Axon Retraction; Endothelial Leukocyte Adehsion Factors
Literature for components:
- Ngfr: PMID 17706365
- Ltb4r: PMID 20304963
- Pdyn: PMID 17698296
- Plxna2: PMID 22564823
- Cd47: PMID 21168495
- Aqp4: PMID 18267965
- Mmp9: PMID 21657851
- Il1r1: PMID 19932745
- Anxa1: PMID 17917587
- Klk8: PMID 17629414
- Gfap: PMID 21657851
- Tp53: PMID 23035104
- Grin1: PMID 16602711
- Vim: PMID 12861073
- FK506: PMID 22771695
- FK506: PMID 19350383
- Lilrb3 (Lilrb2): PMID 21640756
- PTGS2: PMID 9872457
- Olomoucine: PMID 17482149
- Gdnf: PMID 16295699
- Sema6a: PMID 22564823
- Gja1: PMID 22399755
References:
- David S et al. (2011) Repertoire of microglial and macrophage responses after spinal cord injury. Nat Rev Neurosci. PMID 21673720
- Lopez-Vales R et al. (2011) Phospholipase A2 superfamily members play divergent roles after spinal cord injury. FASEB J. PMID 21868473
- Tonai T et al. (2001) A neutrophil elastase inhibitor (ONO-5046) reduces neurologic damage after spinal cord injury in rats. J Neurochem. PMID 11553680
- Pineau I et al. (2010) Astrocytes initiate inflammation in the injured mouse spinal cord by promoting the entry of neutrophils and inflammatory monocytes in an IL-1 receptor/MyD88-dependent fashion. Brain Behav Immun. PMID 19932745
- Dekaban GA et al. (2009) Pathogenic antibodies are active participants in spinal cord injury. J Clin Invest. PMID 19770517
- Fabes J et al. (2006) Accumulation of the inhibitory receptor EphA4 may prevent regeneration of corticospinal tract axons following lesion. Eur J Neurosci. PMID 16623828
- Puschmann TB et al. (2010) Eph receptor tyrosine kinases regulate astrocyte cytoskeletal rearrangement and focal adhesion formation. J Neurochem. PMID 20202079
- Di Giovanni S et al. (2003) Gene profiling in spinal cord injury shows role of cell cycle in neuronal death. Ann Neurol. PMID 12666113
- Kitayama M et al. (2011) Activated microglia inhibit axonal growth through RGMa. PLoS One. PMID 21957482
- Farooque M et al. (1999) Improved recovery after spinal cord trauma in ICAM-1 and P-selectin knockout mice. Neuroreport. PMID 10094148
- Eng LF et al. (2000) Glial fibrillary acidic protein: GFAP-thirty-one years (1969-2000). Neurochem Res. PMID 11059815
- Chu GK et al. (2007) The p75 neurotrophin receptor is essential for neuronal cell survival and improvement of functional recovery after spinal cord injury. Neuroscience. PMID 17706365
- Saiwai H et al. (2010) The LTB4-BLT1 axis mediates neutrophil infiltration and secondary injury in experimental spinal cord injury. Am J Pathol. PMID 20304963
- Adjan VV et al. (2007) Caspase-3 activity is reduced after spinal cord injury in mice lacking dynorphin: differential effects on glia and neurons. Neuroscience. PMID 17698296
- Shim SO et al. (2012) PlexinA2 limits recovery from corticospinal axotomy by mediating oligodendrocyte-derived Sema6A growth inhibition. Mol Cell Neurosci. PMID 22564823
- Myers SA et al. (2011) CD47 knockout mice exhibit improved recovery from spinal cord injury. Neurobiol Dis. PMID 21168495
- Saadoun S et al. (2008) Greatly improved neurological outcome after spinal cord compression injury in AQP4-deficient mice. Brain. PMID 18267965
- Lee SM et al. (2011) Prevention of both neutrophil and monocyte recruitment promotes recovery after spinal cord injury. J Neurotrauma. PMID 21657851
- Liu NK et al. (2007) Annexin A1 reduces inflammatory reaction and tissue damage through inhibition of phospholipase A2 activation in adult rats following spinal cord injury. J Neuropathol Exp Neurol. PMID 17917587
- Terayama R et al. (2007) Neuropsin promotes oligodendrocyte death, demyelination and axonal degeneration after spinal cord injury. Neuroscience. PMID 17629414
- Floriddia EM et al. (2012) p53 Regulates the neuronal intrinsic and extrinsic responses affecting the recovery of motor function following spinal cord injury. J Neurosci. PMID 23035104
- Woods AS et al. (2006) Decoy peptides that bind dynorphin noncovalently prevent NMDA receptor-mediated neurotoxicity. J Proteome Res. PMID 16602711
- Menet V et al. (2003) Axonal plasticity and functional recovery after spinal cord injury in mice deficient in both glial fibrillary acidic protein and vimentin genes. Proc Natl Acad Sci U S A. PMID 12861073
- Saganova K et al. (2012) Immunosuppressant FK506: focusing on neuroprotective effects following brain and spinal cord injury. Life Sci. PMID 22771695
- Saganova K et al. (2009) Effects of long-term FK506 administration on functional and histopathological outcome after spinal cord injury in adult rat. Cell Mol Neurobiol. PMID 19350383
- Tohda C et al. (2011) Current and future therapeutic strategies for functional repair of spinal cord injury. Pharmacol Ther. PMID 21640756
- Resnick DK et al. (1998) Role of cyclooxygenase 2 in acute spinal cord injury. J Neurotrauma. PMID 9872457
- Tian DS et al. (2007) Attenuation of astrogliosis by suppressing of microglial proliferation with the cell cycle inhibitor olomoucine in rat spinal cord injury model. Brain Res. PMID 17482149
- Hashimoto M et al. (2005) Stimulation of production of glial cell line-derived neurotrophic factor and nitric oxide by lipopolysaccharide with different dose-responsiveness in cultured rat macrophages. Biomed Res. PMID 16295699
- Huang C et al. (2012) Critical role of connexin 43 in secondary expansion of traumatic spinal cord injury. J Neurosci. PMID 22399755
- Im YB et al. (2012) Molecular targeting of NOX4 for neuropathic pain after traumatic injury of the spinal cord. Cell Death Dis. PMID 23152062